Type: protein
Organism: Homo sapiens

Targets:
- [this protein] up-regulates the activity of GNA11 by binding. PMID 35302493
- [this protein] up-regulates the activity of GNA14 by binding. PMID 31160049, PMID 35302493
- [this protein] up-regulates the activity of GNA15 by binding. PMID 35302493
- [this protein] up-regulates the activity of GNAI1 by binding. PMID 31160049
- [this protein] up-regulates the activity of GNAI3 by binding. PMID 31160049
- [this protein] up-regulates the activity of GNAO1 by binding. PMID 35302493
- [this protein] up-regulates the activity of GNAQ by binding. PMID 31160049, PMID 37742189, PMID 35302493
- [this protein] up-regulates the activity of GNAZ by binding. PMID 31160049, PMID 35302493

Regulator: HTR2B
Identifier: P41595
Protein name: 5-hydroxytryptamine receptor 2B